Soni2018 - IL6 induced M2 Phenotype in Leishmania major infected macrophage (BioModels BIOMD0000000873) (part 2 of 2)

Organism: Leishmania
Publication: PMID 29128405
Annotated as: NCIT:C39127

IL-6 has been proposed to favor the development of Th2 responses and play an important role in the communication between cells of multicellular organisms. They are involved in the regulation of complex cellular processes such as proliferation, differentiation and act as key player during inflammation and immune response. Th2 cytokines play an immunoregulatory role in early infection. Literature says in mice infected with L. major, IL-6 may promote the development of both Th1 and Th2 responses. IL-4 is also considered to be the signature cytokine of Th-2 response. IL6 was initially characterized as a Th1 cytokine but later on it was proved to be a pleiotropic cytokine, secreted from different cell types including the macrophages. A major challenge is to understand how these complex non-linear processes are connected and regulated. Systems biology approaches may be used to tackle this challenge in an iterative process of quantitative mathematical analysis. In this study, we created an in silico model of IL6 mediated macrophage activation which suffers from an excessive impact of the negative feedback loop involving SOCS1. The strategy adopted in this framework may help to reduce the complexity of the leishmanial IL6 model analysis and also laydown various physiological or pathological conditions of IL6 signaling in future.

36. reaction_14: ERK1/ERK2 [CYTOSOL] + STAT1 [CYTOSOL] => STAT1.P [CYTOSOL]
   rate = mwfef402b9_4b7e_4fbd_bba2_ff8998ab0b22 * Function_for_reaction_14(mw1aca690a_9ee1_460f_bc28_780fb04c1a32, mwb9a40fab_a7c9_4984_805f_045fefc4ff32, mwf604d18f_ae32_4d08_bfef_f778aae8f24b, mwfef402b9_4b7e_4fbd_bba2_ff8998ab0b22)
   with mw1aca690a_9ee1_460f_bc28_780fb04c1a32 = 1, mwf604d18f_ae32_4d08_bfef_f778aae8f24b = 1
37. reaction_1: TLR2 [membrane] + TLR6/1 [membrane] + LPG [membrane] => TLR2/6-LPG [membrane]
   rate = mw664a2e7f_0c35_423c_ac5d_34090e629a69 * Function_for_reaction_1(mw664a2e7f_0c35_423c_ac5d_34090e629a69, mw763cffc8_c121_4004_afdb_97e9de9f0081, mwa244ea2a_3e41_473b_9ae7_d0db512fc366, mwf80a94ba_03ba_44f0_b793_4f60c20fd074, mwfaacd7f7_6aa9_4e6c_a7d8_281f2022ba2f)
   with mwf80a94ba_03ba_44f0_b793_4f60c20fd074 = 8e-09
38. reaction_2: TLR2/6-LPG [membrane] => MyD88 [CYTOSOL]
   rate = Function_for_reaction_2(mw6339814d_af4c_4eee_9455_7e20795f6aeb, mw664a2e7f_0c35_423c_ac5d_34090e629a69, mwce7a28b5_2f60_4228_a88f_ccd3a6213c3e)
   with mwce7a28b5_2f60_4228_a88f_ccd3a6213c3e = 0.23

Functions
- Function_for_reaction_3(mw0930c7cf_99a6_4a20_a33d_02fd90e424bb, mwc42127ea_2b78_4381_b230_30e95cd5a9d6, mwfef402b9_4b7e_4fbd_bba2_ff8998ab0b22) = mw0930c7cf_99a6_4a20_a33d_02fd90e424bb * mwc42127ea_2b78_4381_b230_30e95cd5a9d6 * mwfef402b9_4b7e_4fbd_bba2_ff8998ab0b22 / mwfef402b9_4b7e_4fbd_bba2_ff8998ab0b22
- Function_for_reaction_22(mw3d58864c_79c7_4ff2_98fe_1a85b2ccc43d, mw5805aaa6_5a0a_495b_a21b_16e6ba6f39bc, mwdfcbcdb1_3058_4a8b_9166_5b5e144c52c9) = mw5805aaa6_5a0a_495b_a21b_16e6ba6f39bc * mw3d58864c_79c7_4ff2_98fe_1a85b2ccc43d * mwdfcbcdb1_3058_4a8b_9166_5b5e144c52c9
- Function_for_reaction_23(mw57b4236e_c789_4799_a4f9_a03437a5593a, mw658feef9_67a1_431f_95fa_7358c6b294d2, mw8d03d46b_3832_4fe6_8a6b_467ef38af206, mwacd53f34_4935_4b6a_8267_024f0d966c8c, mwf50b6519_aaf9_4cb0_a651_d5a3159d7390, mwfef402b9_4b7e_4fbd_bba2_ff8998ab0b22) = mw658feef9_67a1_431f_95fa_7358c6b294d2 * mw57b4236e_c789_4799_a4f9_a03437a5593a * mwfef402b9_4b7e_4fbd_bba2_ff8998ab0b22 / (mw8d03d46b_3832_4fe6_8a6b_467ef38af206 * (1 + mwacd53f34_4935_4b6a_8267_024f0d966c8c * mwfef402b9_4b7e_4fbd_bba2_ff8998ab0b22 / mwf50b6519_aaf9_4cb0_a651_d5a3159d7390) + mw57b4236e_c789_4799_a4f9_a03437a5593a * mwfef402b9_4b7e_4fbd_bba2_ff8998ab0b22) / mwfef402b9_4b7e_4fbd_bba2_ff8998ab0b22
- Function_for_reaction_4(mw4fd8b902_e2a2_4910_899c_2a7d3425e0e0, mw5b78650d_d92f_4602_bbe9_66d900ff312e, mwfef402b9_4b7e_4fbd_bba2_ff8998ab0b22) = mw5b78650d_d92f_4602_bbe9_66d900ff312e * mw4fd8b902_e2a2_4910_899c_2a7d3425e0e0 * mwfef402b9_4b7e_4fbd_bba2_ff8998ab0b22 / mwfef402b9_4b7e_4fbd_bba2_ff8998ab0b22
- Function_for_reaction_15a(mw58370246_a992_4253_8029_12fbb07a417d, mw5ea6c681_bf85_4ac5_9aac_536087a97950, mw65a608c7_1026_4108_bb3d_f3358430aaf2, mwfef402b9_4b7e_4fbd_bba2_ff8998ab0b22) = mw65a608c7_1026_4108_bb3d_f3358430aaf2 * mw58370246_a992_4253_8029_12fbb07a417d * mwfef402b9_4b7e_4fbd_bba2_ff8998ab0b22 / (mw5ea6c681_bf85_4ac5_9aac_536087a97950 + mw58370246_a992_4253_8029_12fbb07a417d * mwfef402b9_4b7e_4fbd_bba2_ff8998ab0b22) / mwfef402b9_4b7e_4fbd_bba2_ff8998ab0b22
- Function_for_reaction_12(mw56c26af9_9f4a_4f13_936a_94ae6364342b, mw664a2e7f_0c35_423c_ac5d_34090e629a69, mw7b7a1d20_f258_4e3d_9234_62db60126326, mw9b410665_6c5e_4f37_a7f2_0cb0963b98b1) = mw7b7a1d20_f258_4e3d_9234_62db60126326 * mw9b410665_6c5e_4f37_a7f2_0cb0963b98b1 * mw664a2e7f_0c35_423c_ac5d_34090e629a69 * mw56c26af9_9f4a_4f13_936a_94ae6364342b * mw664a2e7f_0c35_423c_ac5d_34090e629a69 / mw664a2e7f_0c35_423c_ac5d_34090e629a69
- Function_for_reaction_11(mw8675a533_92fb_4fbf_b747_7bca05c5841c, mwdf0efe39_4f88_4fc1_930b_55865b8d52f0, mwfef402b9_4b7e_4fbd_bba2_ff8998ab0b22) = mwdf0efe39_4f88_4fc1_930b_55865b8d52f0 * mw8675a533_92fb_4fbf_b747_7bca05c5841c * mwfef402b9_4b7e_4fbd_bba2_ff8998ab0b22
- Function_for_reaction_13(mw4594ab28_d538_4a72_875a_d878e907020d, mw5b252d78_9ab9_438c_8b81_2189b1f76357, mw664a2e7f_0c35_423c_ac5d_34090e629a69, mwb167e768_b778_4072_8798_3cf19e96d1d7) = mw4594ab28_d538_4a72_875a_d878e907020d * mwb167e768_b778_4072_8798_3cf19e96d1d7 * mw664a2e7f_0c35_423c_ac5d_34090e629a69 * mw5b252d78_9ab9_438c_8b81_2189b1f76357 * mw664a2e7f_0c35_423c_ac5d_34090e629a69 / mw664a2e7f_0c35_423c_ac5d_34090e629a69
- Function_for_reaction_15b(mw7ff2e94a_ac19_47ed_9127_14d385a1e544, mwb9a40fab_a7c9_4984_805f_045fefc4ff32, mwf8062aeb_69d6_416b_b877_9687ef6fbc80, mwfef402b9_4b7e_4fbd_bba2_ff8998ab0b22) = mw7ff2e94a_ac19_47ed_9127_14d385a1e544 * mwb9a40fab_a7c9_4984_805f_045fefc4ff32 * mwfef402b9_4b7e_4fbd_bba2_ff8998ab0b22 / (mwf8062aeb_69d6_416b_b877_9687ef6fbc80 + mwb9a40fab_a7c9_4984_805f_045fefc4ff32 * mwfef402b9_4b7e_4fbd_bba2_ff8998ab0b22) / mwfef402b9_4b7e_4fbd_bba2_ff8998ab0b22
- Function_for_reaction_21(mw051e0a03_1d45_448b_be4a_9d489e1b3ff9, mw322ca6ab_81cf_4f6c_835e_48bb5f8b11de, mwbe46ba92_97de_4cc4_970d_2dec54671573, mwdfcbcdb1_3058_4a8b_9166_5b5e144c52c9, mwf9b630f8_c8a5_4fd0_bef1_92819b1257d2) = mw051e0a03_1d45_448b_be4a_9d489e1b3ff9 * (mwbe46ba92_97de_4cc4_970d_2dec54671573 * mwdfcbcdb1_3058_4a8b_9166_5b5e144c52c9)^mwf9b630f8_c8a5_4fd0_bef1_92819b1257d2 / (mw322ca6ab_81cf_4f6c_835e_48bb5f8b11de + (mwbe46ba92_97de_4cc4_970d_2dec54671573 * mwdfcbcdb1_3058_4a8b_9166_5b5e144c52c9)^mwf9b630f8_c8a5_4fd0_bef1_92819b1257d2) / mwdfcbcdb1_3058_4a8b_9166_5b5e144c52c9
- Function_for_reaction_5(mwec4950e3_ecf8_4077_9cd1_b70818e911b9, mwf06c0537_577b_4f13_a9a3_521f9d2217fb, mwfef402b9_4b7e_4fbd_bba2_ff8998ab0b22) = mwec4950e3_ecf8_4077_9cd1_b70818e911b9 * mwf06c0537_577b_4f13_a9a3_521f9d2217fb * mwfef402b9_4b7e_4fbd_bba2_ff8998ab0b22 / mwfef402b9_4b7e_4fbd_bba2_ff8998ab0b22
- Function_for_reaction_6(mw9c4a9937_faff_4853_8a76_d17a084948d9, mwbba20281_3d8b_48c3_8e13_dee78e87dfb8, mwfef402b9_4b7e_4fbd_bba2_ff8998ab0b22) = mw9c4a9937_faff_4853_8a76_d17a084948d9 * mwbba20281_3d8b_48c3_8e13_dee78e87dfb8 * mwfef402b9_4b7e_4fbd_bba2_ff8998ab0b22 / mwfef402b9_4b7e_4fbd_bba2_ff8998ab0b22
- Function_for_reaction_7(mw78198c86_4b16_4117_8592_6a95c3953126, mwb8d480f9_5783_4feb_aaf1_2f861b09e009, mwfef402b9_4b7e_4fbd_bba2_ff8998ab0b22) = mwb8d480f9_5783_4feb_aaf1_2f861b09e009 * mw78198c86_4b16_4117_8592_6a95c3953126 * mwfef402b9_4b7e_4fbd_bba2_ff8998ab0b22 / mwfef402b9_4b7e_4fbd_bba2_ff8998ab0b22
- Function_for_reaction_10(mw5607cee0_ee75_4065_9368_d07c3abbe18b, mw58dfe861_b815_48b4_89e9_6f71cccb561e, mwdfcbcdb1_3058_4a8b_9166_5b5e144c52c9) = mw58dfe861_b815_48b4_89e9_6f71cccb561e * mw5607cee0_ee75_4065_9368_d07c3abbe18b * mwdfcbcdb1_3058_4a8b_9166_5b5e144c52c9
- Function_for_reaction_14a(mw106608bc_52fb_40e5_babb_cbb58aaaeed4, mw664a2e7f_0c35_423c_ac5d_34090e629a69, mwf219928e_abba_4c09_9597_5d6910f7e4d9) = mw106608bc_52fb_40e5_babb_cbb58aaaeed4 * mwf219928e_abba_4c09_9597_5d6910f7e4d9 * mw664a2e7f_0c35_423c_ac5d_34090e629a69
- Function_for_reaction_8(mw7938fab7_d0c6_497b_8fb6_75922fcc19d5, mwe0f7b31e_2efc_481e_90d0_e86c3b8d0be4, mwfef402b9_4b7e_4fbd_bba2_ff8998ab0b22) = mwe0f7b31e_2efc_481e_90d0_e86c3b8d0be4 * mw7938fab7_d0c6_497b_8fb6_75922fcc19d5 * mwfef402b9_4b7e_4fbd_bba2_ff8998ab0b22
- Function_for_reaction_19(mw87e9394c_7eef_4271_85bc_d1b0a96db1f2, mwd5f166e6_df0a_45bf_b662_e87b91b79a27, mwfef402b9_4b7e_4fbd_bba2_ff8998ab0b22) = mw87e9394c_7eef_4271_85bc_d1b0a96db1f2 * mwd5f166e6_df0a_45bf_b662_e87b91b79a27 * mwfef402b9_4b7e_4fbd_bba2_ff8998ab0b22 / mwfef402b9_4b7e_4fbd_bba2_ff8998ab0b22
- Function_for_reaction_9(mw1981fa4d_c122_41a6_8c85_55a49d408c00, mw340bc412_34ab_498a_bd42_47dd6cf025bd, mw6cf7ac60_5bab_4b73_bb47_dc064486f000, mwba110304_bd9a_4fd0_9b4c_b8bfc975e30b, mwdfcbcdb1_3058_4a8b_9166_5b5e144c52c9) = mw1981fa4d_c122_41a6_8c85_55a49d408c00 * (mwba110304_bd9a_4fd0_9b4c_b8bfc975e30b * mwdfcbcdb1_3058_4a8b_9166_5b5e144c52c9)^mw340bc412_34ab_498a_bd42_47dd6cf025bd / (mw6cf7ac60_5bab_4b73_bb47_dc064486f000 + (mwba110304_bd9a_4fd0_9b4c_b8bfc975e30b * mwdfcbcdb1_3058_4a8b_9166_5b5e144c52c9)^mw340bc412_34ab_498a_bd42_47dd6cf025bd) / mwdfcbcdb1_3058_4a8b_9166_5b5e144c52c9
- Function_for_reaction_20(mw9275f30d_c42b_459c_91c5_67b7e08b6486, mwd84cf612_edaf_4dd9_9abd_003cc0569864, mwfef402b9_4b7e_4fbd_bba2_ff8998ab0b22) = mwd84cf612_edaf_4dd9_9abd_003cc0569864 * mw9275f30d_c42b_459c_91c5_67b7e08b6486 * mwfef402b9_4b7e_4fbd_bba2_ff8998ab0b22
- Function_for_reaction_25(mw3288f227_0208_435a_a41c_b1778f50008c, mwf26f605f_29e9_4454_834c_7b3edab4bbc2, mwfef402b9_4b7e_4fbd_bba2_ff8998ab0b22) = mw3288f227_0208_435a_a41c_b1778f50008c * mwf26f605f_29e9_4454_834c_7b3edab4bbc2 * mwfef402b9_4b7e_4fbd_bba2_ff8998ab0b22 / mwfef402b9_4b7e_4fbd_bba2_ff8998ab0b22
- Function_for_reaction_26(mw10b15557_55f5_4525_b19d_161b056f5791, mwe250484c_acc9_4453_9eb6_49cda54b2f1e, mwfef402b9_4b7e_4fbd_bba2_ff8998ab0b22) = mwe250484c_acc9_4453_9eb6_49cda54b2f1e * mw10b15557_55f5_4525_b19d_161b056f5791 * mwfef402b9_4b7e_4fbd_bba2_ff8998ab0b22 / mwfef402b9_4b7e_4fbd_bba2_ff8998ab0b22
- Function_for_reaction_16(mw869055b5_5d27_4f4a_a390_b3fa48d6780e, mwe479dc91_2774_4239_8212_60a330a84a76, mwfef402b9_4b7e_4fbd_bba2_ff8998ab0b22) = mwe479dc91_2774_4239_8212_60a330a84a76 * mw869055b5_5d27_4f4a_a390_b3fa48d6780e * mwfef402b9_4b7e_4fbd_bba2_ff8998ab0b22 / mwfef402b9_4b7e_4fbd_bba2_ff8998ab0b22
- Function_for_reaction_17(mwc84af692_e3fc_4ede_99b6_b0cce3729bf7, mwf5ba0e23_9a0b_4bf6_b0ea_9fbc91843b5c, mwfef402b9_4b7e_4fbd_bba2_ff8998ab0b22) = mwf5ba0e23_9a0b_4bf6_b0ea_9fbc91843b5c * mwc84af692_e3fc_4ede_99b6_b0cce3729bf7 * mwfef402b9_4b7e_4fbd_bba2_ff8998ab0b22
- Function_for_reaction_18(mw3bf6abba_fc8d_4254_bc9c_037ec64d3e12, mw4c1174b0_1cba_4d7c_bedb_c29d9f65c10c, mw55b6f083_2b28_4a1a_ab90_82a751525d72, mw85474b5d_1b19_4388_bcee_098fbb23f2e0, mwdfcbcdb1_3058_4a8b_9166_5b5e144c52c9) = mw3bf6abba_fc8d_4254_bc9c_037ec64d3e12 * (mw55b6f083_2b28_4a1a_ab90_82a751525d72 * mwdfcbcdb1_3058_4a8b_9166_5b5e144c52c9)^mw4c1174b0_1cba_4d7c_bedb_c29d9f65c10c / (mw85474b5d_1b19_4388_bcee_098fbb23f2e0 + (mw55b6f083_2b28_4a1a_ab90_82a751525d72 * mwdfcbcdb1_3058_4a8b_9166_5b5e144c52c9)^mw4c1174b0_1cba_4d7c_bedb_c29d9f65c10c) / mwdfcbcdb1_3058_4a8b_9166_5b5e144c52c9
- Function_for_reaction_14b(mw664a2e7f_0c35_423c_ac5d_34090e629a69, mwd01d5494_fdcd_494e_8652_87201fa5b291, mwf219928e_abba_4c09_9597_5d6910f7e4d9) = mwd01d5494_fdcd_494e_8652_87201fa5b291 * mwf219928e_abba_4c09_9597_5d6910f7e4d9 * mw664a2e7f_0c35_423c_ac5d_34090e629a69
- Function_for_reaction_28(mw364ca1a4_fc56_4138_8031_16341ac865de, mw5b67154e_1851_4ba0_9491_7a14b2064c42, mwdfcbcdb1_3058_4a8b_9166_5b5e144c52c9) = mw5b67154e_1851_4ba0_9491_7a14b2064c42 * mw364ca1a4_fc56_4138_8031_16341ac865de * mwdfcbcdb1_3058_4a8b_9166_5b5e144c52c9
- Function_for_reaction_24(mw202bb744_d70a_4cf2_b2db_0d9d360bdfb5, mw78198c86_4b16_4117_8592_6a95c3953126, mwfef402b9_4b7e_4fbd_bba2_ff8998ab0b22) = mw202bb744_d70a_4cf2_b2db_0d9d360bdfb5 * mw78198c86_4b16_4117_8592_6a95c3953126 * mwfef402b9_4b7e_4fbd_bba2_ff8998ab0b22 / mwfef402b9_4b7e_4fbd_bba2_ff8998ab0b22
- Function_for_reaction_32(mw2a60d98a_bc06_4e05_b965_c920da8987dc, mw3c07a768_8e7a_49bb_8a1d_fdc92192f92b, mw7f261959_39d2_4e8b_92b6_4466c2504544, mw9704b67a_2c16_4ac7_a311_2096ab426758, mwacd53f34_4935_4b6a_8267_024f0d966c8c, mwfef402b9_4b7e_4fbd_bba2_ff8998ab0b22) = mw3c07a768_8e7a_49bb_8a1d_fdc92192f92b * mw7f261959_39d2_4e8b_92b6_4466c2504544 * mwfef402b9_4b7e_4fbd_bba2_ff8998ab0b22 / (mw9704b67a_2c16_4ac7_a311_2096ab426758 * (1 + mwacd53f34_4935_4b6a_8267_024f0d966c8c * mwfef402b9_4b7e_4fbd_bba2_ff8998ab0b22 / mw2a60d98a_bc06_4e05_b965_c920da8987dc) + mw7f261959_39d2_4e8b_92b6_4466c2504544 * mwfef402b9_4b7e_4fbd_bba2_ff8998ab0b22) / mwfef402b9_4b7e_4fbd_bba2_ff8998ab0b22
- Function_for_reaction_14(mw1aca690a_9ee1_460f_bc28_780fb04c1a32, mwb9a40fab_a7c9_4984_805f_045fefc4ff32, mwf604d18f_ae32_4d08_bfef_f778aae8f24b, mwfef402b9_4b7e_4fbd_bba2_ff8998ab0b22) = mwf604d18f_ae32_4d08_bfef_f778aae8f24b * mwb9a40fab_a7c9_4984_805f_045fefc4ff32 * mwfef402b9_4b7e_4fbd_bba2_ff8998ab0b22 / (mw1aca690a_9ee1_460f_bc28_780fb04c1a32 + mwb9a40fab_a7c9_4984_805f_045fefc4ff32 * mwfef402b9_4b7e_4fbd_bba2_ff8998ab0b22) / mwfef402b9_4b7e_4fbd_bba2_ff8998ab0b22
- Function_for_reaction_1(mw664a2e7f_0c35_423c_ac5d_34090e629a69, mw763cffc8_c121_4004_afdb_97e9de9f0081, mwa244ea2a_3e41_473b_9ae7_d0db512fc366, mwf80a94ba_03ba_44f0_b793_4f60c20fd074, mwfaacd7f7_6aa9_4e6c_a7d8_281f2022ba2f) = mwf80a94ba_03ba_44f0_b793_4f60c20fd074 * mwfaacd7f7_6aa9_4e6c_a7d8_281f2022ba2f * mw664a2e7f_0c35_423c_ac5d_34090e629a69 * mwa244ea2a_3e41_473b_9ae7_d0db512fc366 * mw664a2e7f_0c35_423c_ac5d_34090e629a69 * mw763cffc8_c121_4004_afdb_97e9de9f0081 * mw664a2e7f_0c35_423c_ac5d_34090e629a69 / mw664a2e7f_0c35_423c_ac5d_34090e629a69
- Function_for_reaction_27(mw2ba0a425_a224_4fa1_affc_bcc206027a3e, mw58370246_a992_4253_8029_12fbb07a417d, mw8f586bdf_8d42_49c1_807a_670a1c49cbd9, mwfef402b9_4b7e_4fbd_bba2_ff8998ab0b22) = mw8f586bdf_8d42_49c1_807a_670a1c49cbd9 * mw58370246_a992_4253_8029_12fbb07a417d * mwfef402b9_4b7e_4fbd_bba2_ff8998ab0b22 / (mw2ba0a425_a224_4fa1_affc_bcc206027a3e + mw58370246_a992_4253_8029_12fbb07a417d * mwfef402b9_4b7e_4fbd_bba2_ff8998ab0b22) / mwfef402b9_4b7e_4fbd_bba2_ff8998ab0b22
- Function_for_reaction_34(mw4fc13b75_10cc_41fb_b9f8_1ce95fccae73, mwdfcbcdb1_3058_4a8b_9166_5b5e144c52c9, mwe808b2da_9ed2_421e_a8d9_3c3534d42ee0) = mwe808b2da_9ed2_421e_a8d9_3c3534d42ee0 * mw4fc13b75_10cc_41fb_b9f8_1ce95fccae73 * mwdfcbcdb1_3058_4a8b_9166_5b5e144c52c9
- Function_for_reaction_29(mw49322d55_ad63_4e7c_b1eb_42835c9b577a, mw664a2e7f_0c35_423c_ac5d_34090e629a69, mw7246cef3_7a78_43b0_acb7_21533c394daa, mw85ae78ed_34f7_460c_b906_1f512a83810c) = mw7246cef3_7a78_43b0_acb7_21533c394daa * mw85ae78ed_34f7_460c_b906_1f512a83810c * mw664a2e7f_0c35_423c_ac5d_34090e629a69 * mw49322d55_ad63_4e7c_b1eb_42835c9b577a * mw664a2e7f_0c35_423c_ac5d_34090e629a69 / mw664a2e7f_0c35_423c_ac5d_34090e629a69
- Function_for_reaction_30(mw2081c907_9d37_48a0_8581_8b8f3d5f7148, mw664a2e7f_0c35_423c_ac5d_34090e629a69, mwd7270399_0429_4c85_920a_de2e0ae74440) = mw2081c907_9d37_48a0_8581_8b8f3d5f7148 * mwd7270399_0429_4c85_920a_de2e0ae74440 * mw664a2e7f_0c35_423c_ac5d_34090e629a69
- Function_for_reaction_31(mw7f261959_39d2_4e8b_92b6_4466c2504544, mw91a51f27_e4be_41a6_a967_b6a63c909652, mwd7b0f9fb_1180_47bb_b8c0_be2f89aa1c59, mwfef402b9_4b7e_4fbd_bba2_ff8998ab0b22) = mw91a51f27_e4be_41a6_a967_b6a63c909652 * mw7f261959_39d2_4e8b_92b6_4466c2504544 * mwfef402b9_4b7e_4fbd_bba2_ff8998ab0b22 / (mwd7b0f9fb_1180_47bb_b8c0_be2f89aa1c59 + mw7f261959_39d2_4e8b_92b6_4466c2504544 * mwfef402b9_4b7e_4fbd_bba2_ff8998ab0b22) / mwfef402b9_4b7e_4fbd_bba2_ff8998ab0b22
- Function_for_reaction_2(mw6339814d_af4c_4eee_9455_7e20795f6aeb, mw664a2e7f_0c35_423c_ac5d_34090e629a69, mwce7a28b5_2f60_4228_a88f_ccd3a6213c3e) = mwce7a28b5_2f60_4228_a88f_ccd3a6213c3e * mw6339814d_af4c_4eee_9455_7e20795f6aeb * mw664a2e7f_0c35_423c_ac5d_34090e629a69
- Function_for_reaction_33(mw9ca6d980_6fbd_4207_9f2c_c05e2b5b0502, mwbe46ba92_97de_4cc4_970d_2dec54671573, mwcffa9e49_67c6_4908_9314_6c16030c8989, mwdfcbcdb1_3058_4a8b_9166_5b5e144c52c9, mwf32cef57_32ba_4c0f_bbaf_bbc90af4a8aa) = mwf32cef57_32ba_4c0f_bbaf_bbc90af4a8aa * (mwbe46ba92_97de_4cc4_970d_2dec54671573 * mwdfcbcdb1_3058_4a8b_9166_5b5e144c52c9)^mwcffa9e49_67c6_4908_9314_6c16030c8989 / (mw9ca6d980_6fbd_4207_9f2c_c05e2b5b0502 + (mwbe46ba92_97de_4cc4_970d_2dec54671573 * mwdfcbcdb1_3058_4a8b_9166_5b5e144c52c9)^mwcffa9e49_67c6_4908_9314_6c16030c8989) / mwdfcbcdb1_3058_4a8b_9166_5b5e144c52c9
- Function_for_reaction_35(mw287bd1ba_fbc1_43a0_94ab_38a6336bbebb, mw2db26dbd_dda3_4770_b923_d2725a80ccba, mw55b6f083_2b28_4a1a_ab90_82a751525d72, mwb86b112e_674a_4e98_8ca4_3d0273a134d4, mwdfcbcdb1_3058_4a8b_9166_5b5e144c52c9) = mwb86b112e_674a_4e98_8ca4_3d0273a134d4 * (mw55b6f083_2b28_4a1a_ab90_82a751525d72 * mwdfcbcdb1_3058_4a8b_9166_5b5e144c52c9)^mw2db26dbd_dda3_4770_b923_d2725a80ccba / (mw287bd1ba_fbc1_43a0_94ab_38a6336bbebb + (mw55b6f083_2b28_4a1a_ab90_82a751525d72 * mwdfcbcdb1_3058_4a8b_9166_5b5e144c52c9)^mw2db26dbd_dda3_4770_b923_d2725a80ccba) / mwdfcbcdb1_3058_4a8b_9166_5b5e144c52c9